Thermodynamics of the reactions of coniferyl-alcohol dehydrogenase (EC 1.1.1.194), NIST TECRDB

coniferyl alcohol(aq) + NADP(aq) = coniferyl aldehyde(aq) + NADPH(aq)
  Wyrambik D.; Griesbach H.; Eur. J. Biochem.; 59 9 (1975). Method: spectrophotometry. Buffer: phosphate (0.20 mol dm-3).
  - K' 0.28, T 303.15 K, pH 8, rating C
  - K' 0.18, T 303.15 K, pH 7.8, rating C
  - K' 1.8, T 303.15 K, pH 8.8, rating C